Pathway figure: Genomic Analysis of the Hydrocarbon-Producing, Cellulolytic, Endophytic Fungus Ascocoryne sarcoides
Paper: Genomic Analysis of the Hydrocarbon-Producing, Cellulolytic, Endophytic Fungus Ascocoryne sarcoides . Tara A. Gianoulis, et al. PLoS Genet. 2012 Mar;8(3):e1002558. PMC3291568, F3

Caption: The top panels (A–D) represent the algorithm schema and the bottom panels (E–H) represent the corresponding steps with data for an example pathway, C8 production. Cyan, green, and purple are used to denote different experimental conditions (1, 2, and 3 and CB, PD4, and PD14 for the schematic and the C8 pathway data, respectively). GC/MS total ion chromatograms (orange box, A & E) are used to generate compound co-occurrence profiles (red box, B & F). These compound co-occurrence profiles are used to group and order the compounds based on patterns of correlation and anti-correlation to build a possible biosynthetic pathway (brown box C & G). Genes for which the expression profile matches the compound profile are considered correlated and therefore likely candidates for the biosynthetic pathway of interest (gray box D & H). Retrosynthesis is then used to match correlated genes with a reaction in the pathway, represented by roman numerals denoted on pathway arrows (brown box, C&G).
